Pathway: lipoprotein biosynthesis (signal peptide cleavage)
Organism: Caldicellulosiruptor bescii (strain ATCC BAA-1888 / DSM 6725 / KCTC 15123 / Z-1320) (Anaerocellum thermophilum)

Class: Protein modification

Member: Lipoprotein signal peptidase, gene lspA (Athe_1371), UniProt B9MS17, EC 3.4.23.36
  Release of signal peptides from bacterial membrane prolipoproteins. Hydrolyzes -Xaa-Yaa-Zaa-|-(S,diacylglyceryl)Cys-, in which Xaa is hydrophobic (preferably Leu), and Yaa (Ala or Ser) and Zaa (Gly or Ala) have small, neutral side chains.
  Location: Cell membrane; Multi-pass membrane protein
  Evidence for the pathway: by sequence model
